Asph (MGI:MGI:1914186)
Organism: Mus musculus
Type: Gene Ontology causal activity model

Annotated activities:
- Asph acts causally upstream of or within pattern specification process (occurs in hand) [PMID 11773073]
- Asph acts causally upstream of or within negative regulation of cell population proliferation [PMID 11773073]
- Asph acts causally upstream of or within roof of mouth development (results in development of secondary palate) [PMID 11773073]
- Asph acts causally upstream of or within peptidyl-aspartic acid hydroxylation [PMID 11773073]
- Asph acts causally upstream of or within face morphogenesis [PMID 11773073]
- Asph acts causally upstream of or within limb morphogenesis [PMID 11773073]
- Asph acts causally upstream of or within pattern specification process (occurs in foot) [PMID 11773073]
- Asph has peptidyl-aspartic acid 3-dioxygenase activity [PMID 10956665]
Other statements:
- Asph (located in membrane) [PMID 10956665]